Possible Homo sapiens genes, matched automatically to the figure's text: AQP2, ACE, AGT, REN, AVP, MT-CO2

Caption: In the collecting ducts, angiotensin II (ANGII) activates ANGII type 1 receptors (AT1Rs) on the apical and basolateral sides of principal cells, stimulating the expression of prorenin and renin via protein kinase C (PKC)-dependent activation of the cAMP–protein kinase A (PKA)–CREB pathway. Other hormones, such as prostaglandin E2 (PGE2), bradykinin (BK) and arginine vasopressin (AVP) also induce renin expression via activation of the EP1 receptor, the bradykinin type 2 receptor (via B2R-dependent PKC and nitric oxide (NO)–cGMP pathway activation) and the AVP type 2 receptor (V2R), respectively. The prorenin receptor (PRR), which is expressed predominantly on the luminal side of intercalated cells, binds prorenin and renin to fully activate prorenin and enhance the enzymatic activity of renin. Prorenin and renin binding to PRR also stimulates cyclooxygenase 2 (COX2) expression via activation of ERK1/2 in the intercalated cells, leading to PGE2synthesis. Furthermore, ANGII and PGE2 also stimulate PRR gene expression via AT1R. The presence of renin, angiotensin-converting enzyme (ACE) in the collecting ducts, and the spill-over of angiotensinogen (AGT) from proximal tubules promote the formation of intratubular ANGII formation and distal luminal sodium reabsorption by activation of the epithelial sodium channel (ENaC). AC, adenylate cyclase type 6.
Paper: The evolving complexity of the collecting duct renin–angiotensin system in hypertension. Minolfa C. Prieto, et al. Nat Rev Nephrol. ;17(7):481-492. PMC8443079, F2
Pathway figure: Regulation of renin in the collecting ducts
